Scn2b Pubmed:16870743 Cailey
GO-CAM causal activity model. Organism: Mus musculus.
Gene products: Scn2b, Scn3a, Scn5a, Scn8a

Activities:
1. activity of Scn2b [mutant phenotype: PMID 16870743]
   is causally upstream of or within, positive effect (+) step 2 (gene expression) [mutant phenotype: PMID 16870743]
2. gene expression
   input: Scn5a [PMID 16870743]
3. activity of Scn2b [mutant phenotype: PMID 16870743]
   is causally upstream of or within, positive effect (+) step 4 (gene expression) [mutant phenotype: PMID 16870743]
4. gene expression
   input: Scn8a [PMID 16870743]
5. activity of Scn2b [mutant phenotype: PMID 16870743]
   is causally upstream of or within, positive effect (+) step 6 (gene expression) [mutant phenotype: PMID 16870743]
6. gene expression
   input: Scn3a [PMID 16870743]
7. activity of Scn2b [mutant phenotype: PMID 16870743]
   is causally upstream of or within sodium ion transport [mutant phenotype: PMID 16870743]
8. activity of Scn2b [mutant phenotype: PMID 16870743]
   is causally upstream of or within response to heat [mutant phenotype: PMID 16870743]